Tnc
Organism: Mus musculus
Protein name: Tenascin

Receptors in cell-cell communication lists:
- Egfr (Epidermal growth factor receptor): listed by Baccin 2020, Cain 2020, CellTalkDB, ConnectomeDB2025, LIANA mouse consensus, NicheNet v1, OmniPath ligrecextra, Skelly 2018; inferred from the human pair; predicted; stimulation; ecm ligand; curators' verdict: correct; PMID 31407063, 11470832
- Cntn1 (Contactin-1): listed by Baccin 2020, Cain 2020, ConnectomeDB2025, LIANA mouse consensus, NicheNet v1, OmniPath ligrecextra, Skelly 2018; predicted; ecm ligand; curators' verdict: not expressed; PMID 10103110
- Itga2 (Integrin alpha-2): listed by Cain 2020, CellTalkDB, ConnectomeDB2025, LIANA mouse consensus, NicheNet v1, OmniPath ligrecextra, Skelly 2018; inferred from the human pair; predicted; stimulation; PMID 26055518, 9219848
- Ptprb (Receptor-type tyrosine-protein phosphatase beta): listed by Baccin 2020, Cain 2020, ConnectomeDB2025, LIANA mouse consensus, NicheNet v1, OmniPath ligrecextra, Skelly 2018; inferred from the human pair; predicted; ecm ligand; curators' verdict: incorrect; PMID 11313993
- Itga7 (Integrin alpha-7): listed by Cain 2020, CellTalkDB, ConnectomeDB2025, LIANA mouse consensus, NicheNet v1, Skelly 2018; inferred from the human pair; predicted; PMID 26055518, 14715956
- Itga8 (Integrin alpha-8): listed by Cain 2020, CellTalkDB, ConnectomeDB2025, NicheNet v1, OmniPath ligrecextra, Skelly 2018; inferred from the human pair; stimulation; PMID 26055518, 7559467
- Itga9 (Integrin alpha-9): listed by Cain 2020, CellTalkDB, ConnectomeDB2025, NicheNet v1, OmniPath ligrecextra, Skelly 2018; inferred from the human pair; stimulation; PMID 26055518, 22553313, 29259017, 32196115
- Itgav (Integrin alpha-V): listed by Cain 2020, CellTalkDB, ConnectomeDB2025, NicheNet v1, OmniPath ligrecextra, Skelly 2018; inferred from the human pair; stimulation; PMID 26055518, 7693733, 9219848, 9314546, 32196115
- Itgb1 (Integrin beta-1): listed by Cain 2020, CellTalkDB, ConnectomeDB2025, NicheNet v1, OmniPath ligrecextra, Skelly 2018; inferred from the human pair; stimulation; PMID 31195598, 26055518, 14715956, 29259017, 7693733, 9219848
- Ptprz1 (Receptor-type tyrosine-protein phosphatase zeta): listed by Baccin 2020, Cain 2020, ConnectomeDB2025, LIANA mouse consensus, OmniPath ligrecextra, Skelly 2018; inferred from the human pair; ecm ligand; curators' verdict: correct; PMID 20689858, 37356715, 11313993
- Sdc1 (Syndecan-1): listed by Cain 2020, CellChatDB v2, LIANA mouse consensus, NicheNet v1, OmniPath ligrecextra, Skelly 2018; TENASCIN signalling; ecm-receptor; KEGG: mmu04512; stimulation; PMID 32196115
- Sdc4 (Syndecan-4): listed by Cain 2020, CellChatDB v2, CellTalkDB, LIANA mouse consensus, OmniPath ligrecextra, Skelly 2018; TENASCIN signalling; ecm-receptor; KEGG: mmu04512; stimulation; PMID 11731446, 19723805
- Itga5 (Integrin alpha-5): listed by Cain 2020, LIANA mouse consensus, NicheNet v1, OmniPath ligrecextra, Skelly 2018; predicted; stimulation; PMID 9314546
- Itgb3 (Integrin beta-3): listed by CellTalkDB, ConnectomeDB2025, NicheNet v1, OmniPath ligrecextra; inferred from the human pair; stimulation; PMID 26055518, 10747940, 7693733, 9314546
- Itgb6 (Integrin beta-6): listed by CellTalkDB, ConnectomeDB2025, NicheNet v1, OmniPath ligrecextra; inferred from the human pair; stimulation; PMID 26055518, 23958855
- Itga8+Itgb1: listed by Baccin 2020, CellChatDB v2, LIANA mouse consensus; TENASCIN signalling; ecm-receptor; KEGG: mmu04512; ecm ligand; curators' verdict: correct; PMID 16988024
- Itga9+Itgb1: listed by Baccin 2020, CellChatDB v2, LIANA mouse consensus; TENASCIN signalling; ecm-receptor; KEGG: mmu04512; ecm ligand; curators' verdict: correct; PMID 16988024
- Itgav+Itgb3: listed by Baccin 2020, CellChatDB v2, LIANA mouse consensus; TENASCIN signalling; ecm-receptor; KEGG: mmu04512; ecm ligand; curators' verdict: correct; PMID 16988024
- Itgav+Itgb6: listed by Baccin 2020, CellChatDB v2, LIANA mouse consensus; TENASCIN signalling; ecm-receptor; KEGG: mmu04512; ecm ligand; curators' verdict: correct; PMID 23958855
- Nt5e (5'-nucleotidase): listed by Cain 2020, OmniPath ligrecextra, Skelly 2018
- Itga2b+Itgb3: listed by CellChatDB v2, LIANA mouse consensus; TENASCIN signalling; ecm-receptor; KEGG: mmu04512
- Tlr4 (Toll-like receptor 4): listed by CellTalkDB, ConnectomeDB2025; PMID 19561617, 29150600
- Cntn2 (Contactin-2): listed by ConnectomeDB2025; inferred from the human pair; PMID 8663515
- Fn1 (Fibronectin): listed by ConnectomeDB2025; inferred from the human pair; PMID 11731446
- G3X9Q1: listed by OmniPath ligrecextra; stimulation; PMID 14715956
- Itgax (Integrin alpha-X): listed by NicheNet v1; predicted
- Sdc3 (Syndecan-3): listed by NicheNet v1; predicted